Dehydroepiandrosterone
Chrysemys picta, Comparative Toxicogenomics Database, MeSH D003687

Interactions in context:
- Dehydroepiandrosterone inhibits the reaction [[6-fluorotestosterone co-treated with Norgestrel] binds to and results in increased activity of AR protein] (PMID 33049310)
- Dehydroepiandrosterone binds to and results in increased activity of ESR1 protein (PMID 33049310)
